1-Methyl-3-isobutylxanthine (part 25 of 34)
Homo sapiens, Comparative Toxicogenomics Database, MeSH D015056

- [INS protein co-treated with Dexamethasone co-treated with 1-Methyl-3-isobutylxanthine co-treated with Indomethacin co-treated with bisphenol F] results in increased expression of PRKG1 mRNA (PMID 28628672)
- [INS protein co-treated with Dexamethasone co-treated with 1-Methyl-3-isobutylxanthine co-treated with Indomethacin co-treated with bisphenol F] results in increased expression of PROCR mRNA (PMID 28628672)
- [INS protein co-treated with Dexamethasone co-treated with 1-Methyl-3-isobutylxanthine co-treated with Indomethacin co-treated with bisphenol F] results in increased expression of PRPF40B mRNA (PMID 28628672)
- [INS protein co-treated with Dexamethasone co-treated with 1-Methyl-3-isobutylxanthine co-treated with Indomethacin co-treated with bisphenol F] results in increased expression of PSKH1 mRNA (PMID 28628672)
- [INS protein co-treated with Dexamethasone co-treated with 1-Methyl-3-isobutylxanthine co-treated with Indomethacin co-treated with bisphenol F] results in increased expression of PSMA1 mRNA (PMID 28628672)
- [INS protein co-treated with Dexamethasone co-treated with 1-Methyl-3-isobutylxanthine co-treated with Indomethacin co-treated with bisphenol F] results in increased expression of PSMA2 mRNA (PMID 28628672)
- [INS protein co-treated with Dexamethasone co-treated with 1-Methyl-3-isobutylxanthine co-treated with Indomethacin co-treated with bisphenol F] results in increased expression of PSMB1 mRNA (PMID 28628672)
- [INS protein co-treated with Dexamethasone co-treated with 1-Methyl-3-isobutylxanthine co-treated with Indomethacin co-treated with bisphenol F] results in increased expression of PSMD7 mRNA (PMID 28628672)
- [INS protein co-treated with Dexamethasone co-treated with 1-Methyl-3-isobutylxanthine co-treated with Indomethacin co-treated with bisphenol F] results in increased expression of PTBP3 mRNA (PMID 28628672)
- [INS protein co-treated with Dexamethasone co-treated with 1-Methyl-3-isobutylxanthine co-treated with Indomethacin co-treated with bisphenol F] results in increased expression of PTEN mRNA (PMID 28628672)
- [INS protein co-treated with Dexamethasone co-treated with 1-Methyl-3-isobutylxanthine co-treated with Indomethacin co-treated with bisphenol F] results in increased expression of PTGIR mRNA (PMID 28628672)
- [INS protein co-treated with Dexamethasone co-treated with 1-Methyl-3-isobutylxanthine co-treated with Indomethacin co-treated with bisphenol F] results in increased expression of PTMA mRNA (PMID 28628672)
- [INS protein co-treated with Dexamethasone co-treated with 1-Methyl-3-isobutylxanthine co-treated with Indomethacin co-treated with bisphenol F] results in increased expression of PTPN18 mRNA (PMID 28628672)
- [INS protein co-treated with Dexamethasone co-treated with 1-Methyl-3-isobutylxanthine co-treated with Indomethacin co-treated with bisphenol F] results in increased expression of PUM2 mRNA (PMID 28628672)
- [INS protein co-treated with Dexamethasone co-treated with 1-Methyl-3-isobutylxanthine co-treated with Indomethacin co-treated with bisphenol F] results in increased expression of PUM3 mRNA (PMID 28628672)
- [INS protein co-treated with Dexamethasone co-treated with 1-Methyl-3-isobutylxanthine co-treated with Indomethacin co-treated with bisphenol F] results in increased expression of PXYLP1 mRNA (PMID 28628672)
- [INS protein co-treated with Dexamethasone co-treated with 1-Methyl-3-isobutylxanthine co-treated with Indomethacin co-treated with bisphenol F] results in increased expression of R3HDM2 mRNA (PMID 28628672)
- [INS protein co-treated with Dexamethasone co-treated with 1-Methyl-3-isobutylxanthine co-treated with Indomethacin co-treated with bisphenol F] results in increased expression of RAB4B mRNA (PMID 28628672)
- [INS protein co-treated with Dexamethasone co-treated with 1-Methyl-3-isobutylxanthine co-treated with Indomethacin co-treated with bisphenol F] results in increased expression of RAB5B mRNA (PMID 28628672)
- [INS protein co-treated with Dexamethasone co-treated with 1-Methyl-3-isobutylxanthine co-treated with Indomethacin co-treated with bisphenol F] results in increased expression of RAB6A mRNA (PMID 28628672)
- [INS protein co-treated with Dexamethasone co-treated with 1-Methyl-3-isobutylxanthine co-treated with Indomethacin co-treated with bisphenol F] results in increased expression of RABL2A mRNA (PMID 28628672)
- [INS protein co-treated with Dexamethasone co-treated with 1-Methyl-3-isobutylxanthine co-treated with Indomethacin co-treated with bisphenol F] results in increased expression of RALBP1 mRNA (PMID 28628672)
- [INS protein co-treated with Dexamethasone co-treated with 1-Methyl-3-isobutylxanthine co-treated with Indomethacin co-treated with bisphenol F] results in increased expression of RARA mRNA (PMID 28628672)
- [INS protein co-treated with Dexamethasone co-treated with 1-Methyl-3-isobutylxanthine co-treated with Indomethacin co-treated with bisphenol F] results in increased expression of RASAL1 mRNA (PMID 28628672)
- [INS protein co-treated with Dexamethasone co-treated with 1-Methyl-3-isobutylxanthine co-treated with Indomethacin co-treated with bisphenol F] results in increased expression of RASD1 mRNA (PMID 28628672)
- [INS protein co-treated with Dexamethasone co-treated with 1-Methyl-3-isobutylxanthine co-treated with Indomethacin co-treated with bisphenol F] results in increased expression of RASL11A mRNA (PMID 28628672)
- [INS protein co-treated with Dexamethasone co-treated with 1-Methyl-3-isobutylxanthine co-treated with Indomethacin co-treated with bisphenol F] results in increased expression of RASSF4 mRNA (PMID 28628672)
- [INS protein co-treated with Dexamethasone co-treated with 1-Methyl-3-isobutylxanthine co-treated with Indomethacin co-treated with bisphenol F] results in increased expression of RBBP4 mRNA (PMID 28628672)
- [INS protein co-treated with Dexamethasone co-treated with 1-Methyl-3-isobutylxanthine co-treated with Indomethacin co-treated with bisphenol F] results in increased expression of RBCK1 mRNA (PMID 28628672)
- [INS protein co-treated with Dexamethasone co-treated with 1-Methyl-3-isobutylxanthine co-treated with Indomethacin co-treated with bisphenol F] results in increased expression of RBM45 mRNA (PMID 28628672)
- [INS protein co-treated with Dexamethasone co-treated with 1-Methyl-3-isobutylxanthine co-treated with Indomethacin co-treated with bisphenol F] results in increased expression of RBPMS mRNA (PMID 28628672)
- [INS protein co-treated with Dexamethasone co-treated with 1-Methyl-3-isobutylxanthine co-treated with Indomethacin co-treated with bisphenol F] results in increased expression of RCOR3 mRNA (PMID 28628672)
- [INS protein co-treated with Dexamethasone co-treated with 1-Methyl-3-isobutylxanthine co-treated with Indomethacin co-treated with bisphenol F] results in increased expression of RECK mRNA (PMID 28628672)
- [INS protein co-treated with Dexamethasone co-treated with 1-Methyl-3-isobutylxanthine co-treated with Indomethacin co-treated with bisphenol F] results in increased expression of RETNLB mRNA (PMID 28628672)
- [INS protein co-treated with Dexamethasone co-treated with 1-Methyl-3-isobutylxanthine co-treated with Indomethacin co-treated with bisphenol F] results in increased expression of REX1BD mRNA (PMID 28628672)
- [INS protein co-treated with Dexamethasone co-treated with 1-Methyl-3-isobutylxanthine co-treated with Indomethacin co-treated with bisphenol F] results in increased expression of RFESD mRNA (PMID 28628672)
- [INS protein co-treated with Dexamethasone co-treated with 1-Methyl-3-isobutylxanthine co-treated with Indomethacin co-treated with bisphenol F] results in increased expression of RFFL mRNA (PMID 28628672)
- [INS protein co-treated with Dexamethasone co-treated with 1-Methyl-3-isobutylxanthine co-treated with Indomethacin co-treated with bisphenol F] results in increased expression of RFNG mRNA (PMID 28628672)
- [INS protein co-treated with Dexamethasone co-treated with 1-Methyl-3-isobutylxanthine co-treated with Indomethacin co-treated with bisphenol F] results in increased expression of RGMA mRNA (PMID 28628672)
- [INS protein co-treated with Dexamethasone co-treated with 1-Methyl-3-isobutylxanthine co-treated with Indomethacin co-treated with bisphenol F] results in increased expression of RGPD6 mRNA (PMID 28628672)
- [INS protein co-treated with Dexamethasone co-treated with 1-Methyl-3-isobutylxanthine co-treated with Indomethacin co-treated with bisphenol F] results in increased expression of RHOA mRNA (PMID 28628672)
- [INS protein co-treated with Dexamethasone co-treated with 1-Methyl-3-isobutylxanthine co-treated with Indomethacin co-treated with bisphenol F] results in increased expression of RIOK2 mRNA (PMID 28628672)
- [INS protein co-treated with Dexamethasone co-treated with 1-Methyl-3-isobutylxanthine co-treated with Indomethacin co-treated with bisphenol F] results in increased expression of RIOX1 mRNA (PMID 28628672)
- [INS protein co-treated with Dexamethasone co-treated with 1-Methyl-3-isobutylxanthine co-treated with Indomethacin co-treated with bisphenol F] results in increased expression of RMDN1 mRNA (PMID 28628672)
- [INS protein co-treated with Dexamethasone co-treated with 1-Methyl-3-isobutylxanthine co-treated with Indomethacin co-treated with bisphenol F] results in increased expression of RMI1 mRNA (PMID 28628672)
- [INS protein co-treated with Dexamethasone co-treated with 1-Methyl-3-isobutylxanthine co-treated with Indomethacin co-treated with bisphenol F] results in increased expression of RNF130 mRNA (PMID 28628672)
- [INS protein co-treated with Dexamethasone co-treated with 1-Methyl-3-isobutylxanthine co-treated with Indomethacin co-treated with bisphenol F] results in increased expression of RNF145 mRNA (PMID 28628672)
- [INS protein co-treated with Dexamethasone co-treated with 1-Methyl-3-isobutylxanthine co-treated with Indomethacin co-treated with bisphenol F] results in increased expression of RNF167 mRNA (PMID 28628672)
- [INS protein co-treated with Dexamethasone co-treated with 1-Methyl-3-isobutylxanthine co-treated with Indomethacin co-treated with bisphenol F] results in increased expression of RNF215 mRNA (PMID 28628672)
- [INS protein co-treated with Dexamethasone co-treated with 1-Methyl-3-isobutylxanthine co-treated with Indomethacin co-treated with bisphenol F] results in increased expression of RNF26 mRNA (PMID 28628672)
- [INS protein co-treated with Dexamethasone co-treated with 1-Methyl-3-isobutylxanthine co-treated with Indomethacin co-treated with bisphenol F] results in increased expression of ROCK2 mRNA (PMID 28628672)
- [INS protein co-treated with Dexamethasone co-treated with 1-Methyl-3-isobutylxanthine co-treated with Indomethacin co-treated with bisphenol F] results in increased expression of ROM1 mRNA (PMID 28628672)
- [INS protein co-treated with Dexamethasone co-treated with 1-Methyl-3-isobutylxanthine co-treated with Indomethacin co-treated with bisphenol F] results in increased expression of ROMO1 mRNA (PMID 28628672)
- [INS protein co-treated with Dexamethasone co-treated with 1-Methyl-3-isobutylxanthine co-treated with Indomethacin co-treated with bisphenol F] results in increased expression of ROR1 mRNA (PMID 28628672)
- [INS protein co-treated with Dexamethasone co-treated with 1-Methyl-3-isobutylxanthine co-treated with Indomethacin co-treated with bisphenol F] results in increased expression of RPA2 mRNA (PMID 28628672)
- [INS protein co-treated with Dexamethasone co-treated with 1-Methyl-3-isobutylxanthine co-treated with Indomethacin co-treated with bisphenol F] results in increased expression of RPH3AL mRNA (PMID 28628672)
- [INS protein co-treated with Dexamethasone co-treated with 1-Methyl-3-isobutylxanthine co-treated with Indomethacin co-treated with bisphenol F] results in increased expression of RPIA mRNA (PMID 28628672)
- [INS protein co-treated with Dexamethasone co-treated with 1-Methyl-3-isobutylxanthine co-treated with Indomethacin co-treated with bisphenol F] results in increased expression of RPL26L1 mRNA (PMID 28628672)
- [INS protein co-treated with Dexamethasone co-treated with 1-Methyl-3-isobutylxanthine co-treated with Indomethacin co-treated with bisphenol F] results in increased expression of RPL36A mRNA (PMID 28628672)
- [INS protein co-treated with Dexamethasone co-treated with 1-Methyl-3-isobutylxanthine co-treated with Indomethacin co-treated with bisphenol F] results in increased expression of RPN1 mRNA (PMID 28628672)
- [INS protein co-treated with Dexamethasone co-treated with 1-Methyl-3-isobutylxanthine co-treated with Indomethacin co-treated with bisphenol F] results in increased expression of RPP25L mRNA (PMID 28628672)
- [INS protein co-treated with Dexamethasone co-treated with 1-Methyl-3-isobutylxanthine co-treated with Indomethacin co-treated with bisphenol F] results in increased expression of RPRD1B mRNA (PMID 28628672)
- [INS protein co-treated with Dexamethasone co-treated with 1-Methyl-3-isobutylxanthine co-treated with Indomethacin co-treated with bisphenol F] results in increased expression of RPS14 mRNA (PMID 28628672)
- [INS protein co-treated with Dexamethasone co-treated with 1-Methyl-3-isobutylxanthine co-treated with Indomethacin co-treated with bisphenol F] results in increased expression of RPS17 mRNA (PMID 28628672)
- [INS protein co-treated with Dexamethasone co-treated with 1-Methyl-3-isobutylxanthine co-treated with Indomethacin co-treated with bisphenol F] results in increased expression of RRAS mRNA (PMID 28628672)
- [INS protein co-treated with Dexamethasone co-treated with 1-Methyl-3-isobutylxanthine co-treated with Indomethacin co-treated with bisphenol F] results in increased expression of RRS1 mRNA (PMID 28628672)
- [INS protein co-treated with Dexamethasone co-treated with 1-Methyl-3-isobutylxanthine co-treated with Indomethacin co-treated with bisphenol F] results in increased expression of RSPH1 mRNA (PMID 28628672)
- [INS protein co-treated with Dexamethasone co-treated with 1-Methyl-3-isobutylxanthine co-treated with Indomethacin co-treated with bisphenol F] results in increased expression of RSRC2 mRNA (PMID 28628672)
- [INS protein co-treated with Dexamethasone co-treated with 1-Methyl-3-isobutylxanthine co-treated with Indomethacin co-treated with bisphenol F] results in increased expression of RTL8A mRNA (PMID 28628672)
- [INS protein co-treated with Dexamethasone co-treated with 1-Methyl-3-isobutylxanthine co-treated with Indomethacin co-treated with bisphenol F] results in increased expression of RTN2 mRNA (PMID 28628672)
- [INS protein co-treated with Dexamethasone co-treated with 1-Methyl-3-isobutylxanthine co-treated with Indomethacin co-treated with bisphenol F] results in increased expression of RUNDC3A mRNA (PMID 28628672)
- [INS protein co-treated with Dexamethasone co-treated with 1-Methyl-3-isobutylxanthine co-treated with Indomethacin co-treated with bisphenol F] results in increased expression of RWDD4 mRNA (PMID 28628672)
- [INS protein co-treated with Dexamethasone co-treated with 1-Methyl-3-isobutylxanthine co-treated with Indomethacin co-treated with bisphenol F] results in increased expression of RXYLT1 mRNA (PMID 28628672)
- [INS protein co-treated with Dexamethasone co-treated with 1-Methyl-3-isobutylxanthine co-treated with Indomethacin co-treated with bisphenol F] results in increased expression of SAC3D1 mRNA (PMID 28628672)
- [INS protein co-treated with Dexamethasone co-treated with 1-Methyl-3-isobutylxanthine co-treated with Indomethacin co-treated with bisphenol F] results in increased expression of SAMD14 mRNA (PMID 28628672)
- [INS protein co-treated with Dexamethasone co-treated with 1-Methyl-3-isobutylxanthine co-treated with Indomethacin co-treated with bisphenol F] results in increased expression of SAMHD1 mRNA (PMID 28628672)
- [INS protein co-treated with Dexamethasone co-treated with 1-Methyl-3-isobutylxanthine co-treated with Indomethacin co-treated with bisphenol F] results in increased expression of SAP30L mRNA (PMID 28628672)
- [INS protein co-treated with Dexamethasone co-treated with 1-Methyl-3-isobutylxanthine co-treated with Indomethacin co-treated with bisphenol F] results in increased expression of SAR1B mRNA (PMID 28628672)
- [INS protein co-treated with Dexamethasone co-treated with 1-Methyl-3-isobutylxanthine co-treated with Indomethacin co-treated with bisphenol F] results in increased expression of SCAF1 mRNA (PMID 28628672)
- [INS protein co-treated with Dexamethasone co-treated with 1-Methyl-3-isobutylxanthine co-treated with Indomethacin co-treated with bisphenol F] results in increased expression of SCAMP4 mRNA (PMID 28628672)
- [INS protein co-treated with Dexamethasone co-treated with 1-Methyl-3-isobutylxanthine co-treated with Indomethacin co-treated with bisphenol F] results in increased expression of SCARNA17 mRNA (PMID 28628672)
- [INS protein co-treated with Dexamethasone co-treated with 1-Methyl-3-isobutylxanthine co-treated with Indomethacin co-treated with bisphenol F] results in increased expression of SDAD1 mRNA (PMID 28628672)
- [INS protein co-treated with Dexamethasone co-treated with 1-Methyl-3-isobutylxanthine co-treated with Indomethacin co-treated with bisphenol F] results in increased expression of SDHAF1 mRNA (PMID 28628672)
- [INS protein co-treated with Dexamethasone co-treated with 1-Methyl-3-isobutylxanthine co-treated with Indomethacin co-treated with bisphenol F] results in increased expression of SDHAF3 mRNA (PMID 28628672)
- [INS protein co-treated with Dexamethasone co-treated with 1-Methyl-3-isobutylxanthine co-treated with Indomethacin co-treated with bisphenol F] results in increased expression of SEC11C mRNA (PMID 28628672)
- [INS protein co-treated with Dexamethasone co-treated with 1-Methyl-3-isobutylxanthine co-treated with Indomethacin co-treated with bisphenol F] results in increased expression of SEC22B mRNA (PMID 28628672)
- [INS protein co-treated with Dexamethasone co-treated with 1-Methyl-3-isobutylxanthine co-treated with Indomethacin co-treated with bisphenol F] results in increased expression of SECISBP2L mRNA (PMID 28628672)
- [INS protein co-treated with Dexamethasone co-treated with 1-Methyl-3-isobutylxanthine co-treated with Indomethacin co-treated with bisphenol F] results in increased expression of SELENOP mRNA (PMID 28628672)
- [INS protein co-treated with Dexamethasone co-treated with 1-Methyl-3-isobutylxanthine co-treated with Indomethacin co-treated with bisphenol F] results in increased expression of SERINC1 mRNA (PMID 28628672)
- [INS protein co-treated with Dexamethasone co-treated with 1-Methyl-3-isobutylxanthine co-treated with Indomethacin co-treated with bisphenol F] results in increased expression of SERINC3 mRNA (PMID 28628672)
- [INS protein co-treated with Dexamethasone co-treated with 1-Methyl-3-isobutylxanthine co-treated with Indomethacin co-treated with bisphenol F] results in increased expression of SERPINA6 mRNA (PMID 28628672)
- [INS protein co-treated with Dexamethasone co-treated with 1-Methyl-3-isobutylxanthine co-treated with Indomethacin co-treated with bisphenol F] results in increased expression of SERPING1 mRNA (PMID 28628672)
- [INS protein co-treated with Dexamethasone co-treated with 1-Methyl-3-isobutylxanthine co-treated with Indomethacin co-treated with bisphenol F] results in increased expression of SERTAD3 mRNA (PMID 28628672)
- [INS protein co-treated with Dexamethasone co-treated with 1-Methyl-3-isobutylxanthine co-treated with Indomethacin co-treated with bisphenol F] results in increased expression of SFRP2 mRNA (PMID 28628672)
- [INS protein co-treated with Dexamethasone co-treated with 1-Methyl-3-isobutylxanthine co-treated with Indomethacin co-treated with bisphenol F] results in increased expression of SH3BGRL mRNA (PMID 28628672)
- [INS protein co-treated with Dexamethasone co-treated with 1-Methyl-3-isobutylxanthine co-treated with Indomethacin co-treated with bisphenol F] results in increased expression of SHC3 mRNA (PMID 28628672)
- [INS protein co-treated with Dexamethasone co-treated with 1-Methyl-3-isobutylxanthine co-treated with Indomethacin co-treated with bisphenol F] results in increased expression of SHLD2 mRNA (PMID 28628672)
- [INS protein co-treated with Dexamethasone co-treated with 1-Methyl-3-isobutylxanthine co-treated with Indomethacin co-treated with bisphenol F] results in increased expression of SIDT2 mRNA (PMID 28628672)
- [INS protein co-treated with Dexamethasone co-treated with 1-Methyl-3-isobutylxanthine co-treated with Indomethacin co-treated with bisphenol F] results in increased expression of SIN3A mRNA (PMID 28628672)
- [INS protein co-treated with Dexamethasone co-treated with 1-Methyl-3-isobutylxanthine co-treated with Indomethacin co-treated with bisphenol F] results in increased expression of SIX1 mRNA (PMID 28628672)
- [INS protein co-treated with Dexamethasone co-treated with 1-Methyl-3-isobutylxanthine co-treated with Indomethacin co-treated with bisphenol F] results in increased expression of SKA2 mRNA (PMID 28628672)
- [INS protein co-treated with Dexamethasone co-treated with 1-Methyl-3-isobutylxanthine co-treated with Indomethacin co-treated with bisphenol F] results in increased expression of SKI mRNA (PMID 28628672)
- [INS protein co-treated with Dexamethasone co-treated with 1-Methyl-3-isobutylxanthine co-treated with Indomethacin co-treated with bisphenol F] results in increased expression of SKP1 mRNA (PMID 28628672)
- [INS protein co-treated with Dexamethasone co-treated with 1-Methyl-3-isobutylxanthine co-treated with Indomethacin co-treated with bisphenol F] results in increased expression of SLC16A13 mRNA (PMID 28628672)
- [INS protein co-treated with Dexamethasone co-treated with 1-Methyl-3-isobutylxanthine co-treated with Indomethacin co-treated with bisphenol F] results in increased expression of SLC23A2 mRNA (PMID 28628672)
- [INS protein co-treated with Dexamethasone co-treated with 1-Methyl-3-isobutylxanthine co-treated with Indomethacin co-treated with bisphenol F] results in increased expression of SLC25A22 mRNA (PMID 28628672)
- [INS protein co-treated with Dexamethasone co-treated with 1-Methyl-3-isobutylxanthine co-treated with Indomethacin co-treated with bisphenol F] results in increased expression of SLC25A36 mRNA (PMID 28628672)
- [INS protein co-treated with Dexamethasone co-treated with 1-Methyl-3-isobutylxanthine co-treated with Indomethacin co-treated with bisphenol F] results in increased expression of SLC29A3 mRNA (PMID 28628672)
- [INS protein co-treated with Dexamethasone co-treated with 1-Methyl-3-isobutylxanthine co-treated with Indomethacin co-treated with bisphenol F] results in increased expression of SLC2A4RG mRNA (PMID 28628672)
- [INS protein co-treated with Dexamethasone co-treated with 1-Methyl-3-isobutylxanthine co-treated with Indomethacin co-treated with bisphenol F] results in increased expression of SLC35A2 mRNA (PMID 28628672)
- [INS protein co-treated with Dexamethasone co-treated with 1-Methyl-3-isobutylxanthine co-treated with Indomethacin co-treated with bisphenol F] results in increased expression of SLC35C1 mRNA (PMID 28628672)
- [INS protein co-treated with Dexamethasone co-treated with 1-Methyl-3-isobutylxanthine co-treated with Indomethacin co-treated with bisphenol F] results in increased expression of SLC38A2 mRNA (PMID 28628672)
- [INS protein co-treated with Dexamethasone co-treated with 1-Methyl-3-isobutylxanthine co-treated with Indomethacin co-treated with bisphenol F] results in increased expression of SLC39A11 mRNA (PMID 28628672)
- [INS protein co-treated with Dexamethasone co-treated with 1-Methyl-3-isobutylxanthine co-treated with Indomethacin co-treated with bisphenol F] results in increased expression of SLC41A3 mRNA (PMID 28628672)
- [INS protein co-treated with Dexamethasone co-treated with 1-Methyl-3-isobutylxanthine co-treated with Indomethacin co-treated with bisphenol F] results in increased expression of SLC43A2 mRNA (PMID 28628672)
- [INS protein co-treated with Dexamethasone co-treated with 1-Methyl-3-isobutylxanthine co-treated with Indomethacin co-treated with bisphenol F] results in increased expression of SLC46A3 mRNA (PMID 28628672)
- [INS protein co-treated with Dexamethasone co-treated with 1-Methyl-3-isobutylxanthine co-treated with Indomethacin co-treated with bisphenol F] results in increased expression of SLC68A1 mRNA (PMID 28628672)
- [INS protein co-treated with Dexamethasone co-treated with 1-Methyl-3-isobutylxanthine co-treated with Indomethacin co-treated with bisphenol F] results in increased expression of SLC7A8 mRNA (PMID 28628672)
- [INS protein co-treated with Dexamethasone co-treated with 1-Methyl-3-isobutylxanthine co-treated with Indomethacin co-treated with bisphenol F] results in increased expression of SMAD1 mRNA (PMID 28628672)
- [INS protein co-treated with Dexamethasone co-treated with 1-Methyl-3-isobutylxanthine co-treated with Indomethacin co-treated with bisphenol F] results in increased expression of SMARCA2 mRNA (PMID 28628672)
- [INS protein co-treated with Dexamethasone co-treated with 1-Methyl-3-isobutylxanthine co-treated with Indomethacin co-treated with bisphenol F] results in increased expression of SMARCD1 mRNA (PMID 28628672)
- [INS protein co-treated with Dexamethasone co-treated with 1-Methyl-3-isobutylxanthine co-treated with Indomethacin co-treated with bisphenol F] results in increased expression of SMCR8 mRNA (PMID 28628672)
- [INS protein co-treated with Dexamethasone co-treated with 1-Methyl-3-isobutylxanthine co-treated with Indomethacin co-treated with bisphenol F] results in increased expression of SMG5 mRNA (PMID 28628672)
- [INS protein co-treated with Dexamethasone co-treated with 1-Methyl-3-isobutylxanthine co-treated with Indomethacin co-treated with bisphenol F] results in increased expression of SMOC2 mRNA (PMID 28628672)
- [INS protein co-treated with Dexamethasone co-treated with 1-Methyl-3-isobutylxanthine co-treated with Indomethacin co-treated with bisphenol F] results in increased expression of SMPD1 mRNA (PMID 28628672)
- [INS protein co-treated with Dexamethasone co-treated with 1-Methyl-3-isobutylxanthine co-treated with Indomethacin co-treated with bisphenol F] results in increased expression of SNAI2 mRNA (PMID 28628672)
- [INS protein co-treated with Dexamethasone co-treated with 1-Methyl-3-isobutylxanthine co-treated with Indomethacin co-treated with bisphenol F] results in increased expression of SNRNP40 mRNA (PMID 28628672)
- [INS protein co-treated with Dexamethasone co-treated with 1-Methyl-3-isobutylxanthine co-treated with Indomethacin co-treated with bisphenol F] results in increased expression of SNRPB2 mRNA (PMID 28628672)
- [INS protein co-treated with Dexamethasone co-treated with 1-Methyl-3-isobutylxanthine co-treated with Indomethacin co-treated with bisphenol F] results in increased expression of SNRPD1 mRNA (PMID 28628672)
- [INS protein co-treated with Dexamethasone co-treated with 1-Methyl-3-isobutylxanthine co-treated with Indomethacin co-treated with bisphenol F] results in increased expression of SNRPE mRNA (PMID 28628672)
- [INS protein co-treated with Dexamethasone co-treated with 1-Methyl-3-isobutylxanthine co-treated with Indomethacin co-treated with bisphenol F] results in increased expression of SNRPF mRNA (PMID 28628672)
- [INS protein co-treated with Dexamethasone co-treated with 1-Methyl-3-isobutylxanthine co-treated with Indomethacin co-treated with bisphenol F] results in increased expression of SNRPN mRNA (PMID 28628672)
- [INS protein co-treated with Dexamethasone co-treated with 1-Methyl-3-isobutylxanthine co-treated with Indomethacin co-treated with bisphenol F] results in increased expression of SNX12 mRNA (PMID 28628672)
- [INS protein co-treated with Dexamethasone co-treated with 1-Methyl-3-isobutylxanthine co-treated with Indomethacin co-treated with bisphenol F] results in increased expression of SNX15 mRNA (PMID 28628672)
- [INS protein co-treated with Dexamethasone co-treated with 1-Methyl-3-isobutylxanthine co-treated with Indomethacin co-treated with bisphenol F] results in increased expression of SNX27 mRNA (PMID 28628672)
- [INS protein co-treated with Dexamethasone co-treated with 1-Methyl-3-isobutylxanthine co-treated with Indomethacin co-treated with bisphenol F] results in increased expression of SOX13 mRNA (PMID 28628672)
- [INS protein co-treated with Dexamethasone co-treated with 1-Methyl-3-isobutylxanthine co-treated with Indomethacin co-treated with bisphenol F] results in increased expression of SOX3 mRNA (PMID 28628672)
- [INS protein co-treated with Dexamethasone co-treated with 1-Methyl-3-isobutylxanthine co-treated with Indomethacin co-treated with bisphenol F] results in increased expression of SP100 mRNA (PMID 28628672)
- [INS protein co-treated with Dexamethasone co-treated with 1-Methyl-3-isobutylxanthine co-treated with Indomethacin co-treated with bisphenol F] results in increased expression of SPATA18 mRNA (PMID 28628672)
- [INS protein co-treated with Dexamethasone co-treated with 1-Methyl-3-isobutylxanthine co-treated with Indomethacin co-treated with bisphenol F] results in increased expression of SPATA2 mRNA (PMID 28628672)
- [INS protein co-treated with Dexamethasone co-treated with 1-Methyl-3-isobutylxanthine co-treated with Indomethacin co-treated with bisphenol F] results in increased expression of SPMIP6 mRNA (PMID 28628672)
- [INS protein co-treated with Dexamethasone co-treated with 1-Methyl-3-isobutylxanthine co-treated with Indomethacin co-treated with bisphenol F] results in increased expression of SPRY1 mRNA (PMID 28628672)
- [INS protein co-treated with Dexamethasone co-treated with 1-Methyl-3-isobutylxanthine co-treated with Indomethacin co-treated with bisphenol F] results in increased expression of SPTAN1 mRNA (PMID 28628672)
